Organism: Bos taurus
Type: enzyme
General function: Energy production and conversion

Associated metabolites:
NADH

Protein: Isocitrate dehydrogenase 3 (NAD+) gamma isoform a (gene IDH3G, UniProt Q58D96, BMDBP01093)